7-cyano-7-deazaguanine biosynthesis in Pyrobaculum aerophilum (strain ATCC 51768 / DSM 7523 / JCM 9630 / CIP 104966 / NBRC 100827 / IM2)

Class: Purine metabolism

Member: 7-cyano-7-deazaguanine synthase, gene queC (PAE2074), UniProt Q8ZVX7, EC 6.3.4.20
  7-carboxy-7-carbaguanine + NH4(+) + 2 ATP => 7-cyano-7-carbaguanine + 2 AMP + 2 diphosphate + 2 H(+) [RHEA:27982]
  7-carboxy-7-carbaguanine + ATP + H(+) => 7-carboxyadenylyl-7-carbaguanine + diphosphate [RHEA:85175]
  7-carboxyadenylyl-7-carbaguanine + NH4(+) => 7-amido-7-carbaguanine + AMP + 2 H(+) [RHEA:85179]
  7-amido-7-carbaguanine + ATP => 7-iminomethyladenylyl-7-carbaguanine + diphosphate [RHEA:85183]
  7-iminomethyladenylyl-7-carbaguanine => 7-cyano-7-carbaguanine + AMP + H(+) [RHEA:85187]
  Cofactors: Zn(2+)
  Evidence for the pathway: by sequence model
Member: 7-carboxy-7-deazaguanine synthase, gene queE (PAE0010), UniProt Q8ZZZ0, EC 4.3.99.3
  6-carboxy-5,6,7,8-tetrahydropterin + H(+) = 7-carboxy-7-carbaguanine + NH4(+) [RHEA:27974]
  Cofactors: [4Fe-4S] cluster, S-adenosyl-L-methionine, Mg(2+)
  Function: Catalyzes the complex heterocyclic radical-mediated conversion of 6-carboxy-5,6,7,8-tetrahydropterin (CPH4) to 7-carboxy-7-deazaguanine (CDG), a step common to the biosynthetic pathways of all 7-deazapurine-containing compounds.
  Evidence for the pathway: by sequence model
